Caption: Signaling pathways implicated in the formation of vasculogenic mimicry (VM) networks. Previous observations have suggested a classical model of the signaling cascade implicated in VM. Green arrows indicate the classical signaling pathways implicated in VM in gliomas. In this study, we showed that histone deacetylase 3 (HDAC3) can regulate VM through the phosphoinositide 3-kinase (PI3K)/ERK–MMPs–laminin5γ2 (Ln5γ2) signaling pathways in gliomas. HDAC3 can first regulate the activation of ERK1/2 and PI3K directly or indirectly (yellow arrows). Active PI3K then regulates directly or indirectly the transition of pro-MMP14 into active MMP-14, which subsequently activates pro-MMP2 (green arrows). Both MMP-14 and MMP-2 can promote the cleavage of Ln5γ2 into the pro-migratory fragments 5γ2′ and 5γ2x (green arrows). These fragments result in the formation of VM networks. We have previously shown that transforming growth factor-β (TGF-β) can regulate VM by MMP-14 (pink arrows). However, HDAC3 is need for TGF-β to regulate the activation of the ERK and PI3K signaling pathways. Hence, we may further investigate whether HDAC3 pathways are involved in the process by which TGF-β (red arrows) regulates VM. Other studies reported that hypoxia-inducible factor-1α (HIF-1α) has been shown to induce VM and, interestingly, HDAC3 has been described as a HIF-1α regulated gene. Also, hypoxia enhances HDAC function, such that HDACs are closely involved in angiogenesis. Hence, it would be of interest to investigate whether the HDAC3 pathway is also involved in processes where hypoxia regulates VM (black arrows). AKT, protein kinase B; LAMC2, laminin, γ2.
Paper: Histone deacetylase 3 expression correlates with vasculogenic mimicry through the phosphoinositide3-kinase / ERK–MMP–laminin5γ2 signaling pathway. Xiao Liu, et al. Cancer Sci. 2015 Jul;106(7):857-866. PMC4520637, F7
Pathway figure: Signaling pathways implicated in the formation of vasculogenic mimicry (VM) networks
